SynGO synapse annotation of wls
GO-CAM causal activity model. Organism: Drosophila melanogaster.
Rationale: Wls is a multi-pass transmembrane glycoprotein essential for Wnt cell signaling. The paper shows that Wls/Evi is required for the transport and/or secretion of Wg (the Wnt-1 homolog Wingless) in presynaptic terminals of the neuromuscular junction, and that Wls/Evi can cross from the pre- to the postsynaptic compartments of the synapse . Figure1A, C, E makes use of a Wls/Evi knockout to show that the localization of the signaling molecule Wg (the Wnt-1 homolog Wingless). HRP signal is used to mark the presynaptic compartment, so that the localization of Wg in both the pre- and postsynaptic compartments can be made, and quantification is presented in figure 1E. The Wls knockout leads to a reduction in the Wg signal in both pre- and postsynaptic compartments. Figure 1B shows a rescue experiment where Wls/Evi is expressed on the knockout background, but only at the presynaptic neurons. This leads to a rescue of the Wg signal in both presynaptic neuron and postsynaptic muscle (quantification in 1E). The postsynaptic expression of Wls/Evi in the muscle (1D) does not lead to rescue. Figure 5 shows using electron microscopy that Wls/Ewi can move between the pre- and post-synaptic compartments. GFP-tagged Wls/Evi was expressed in motorneurons. Anti-GFP labelling shows that the GFP signal can be found also at the postsynaptic muscle (5D). Expression of GFP-tagged Wls/Evi in the presynaptic neurons on the KO background had a similar effect: GFP-Wls/Evi could be found not only in the neurons but also at the postsynaptic muscle and at the synaptic cleft (5I, J, K). Taken together, the paper shows that Wls/Evi is important for the localization or secretion of the signaling molecule Wg, and that Wls/Evi is able to move across the synaptic cleft. 3/2/2017 Pim - The method of Evi/Wntless mediating signals from pre- to post-synapse is different from what I initially thought based on this description. Please see Fig.7 for a model. In short, Evi is a protein in the pre and post secrotory pathway that mediates carrying the intra vesicular Wnt signal across the synapse in exosome-like vesicles.. Experimental description: 'Fly Strains: Flies were reared in standard Drosophila media at 25°C unless otherwise stated. (See Suppl. Materials for fly strains.) RNAi crosses and controls were performed at 29°C. The wgts flies were tested at the restrictive temperature (25°C).'

Annotated activities:
1. activity of wls [confocal microscopy, electron microscopy, immunodetection assay, knockout, over expression analysis: PMID 19837038]
   part of: trans-synaptic signaling (occurs in neuromuscular junction) [PMID 19837038]

Gene products: wls